6-Oxo-2-hydroxy-7-(4'-chlorophenyl)-3,8,8,8-tetrachloroocta-2E,4E-dienoate
KEGG compound C06651

[Properties]
- Formula: C14H9Cl5O4
- Exact mass: 415.8943
- Mol weight: 418.48

[Reactions]
- 2,3-Dihydroxy-1,1,1-trichloro-2,2-bis(4'-chlorophenyl)ethane + Oxygen <=> 6-Oxo-2-hydroxy-7-(4'-chlorophenyl)-3,8,8,8-tetrachloroocta-2E,4E-dienoate (R05257, EC 1.13.11.-)
- 6-Oxo-2-hydroxy-7-(4'-chlorophenyl)-3,8,8,8-tetrachloroocta-2E,4E-dienoate <=> 4-Chlorobenzoate (R05472)

[Cross-references]
- PubChem: 8877
- ChEBI: 29000
- NIKKAJI: J2.763.292K
